Aminobenzoate degradation (SABIO-RK pathway)
Class: Xenobiotics Biodegradation and Metabolism

1. H2O + Benzoyl phosphate <-> Phosphate + Benzoate
   acylphosphatase (EC 3.6.1.7): Bos taurus ACYP1 (P41500); Drosophila melanogaster Acyp (P56544); Escherichia coli yccX (P0AB65); Gallus gallus ACYP1 (P07032); Homo sapiens ACYP1 (P07311), ACYP2 (P14621); Pyrococcus horikoshii acyP (P84142); Sulfolobus solfataricus acyP (Q97ZL0); Sus scrofa ACYP1 (P24540)
   inhibitors (-): Urea
2. Gallate <-> CO2 + 1,2,3-Trihydroxybenzene
3. O2 + (S)-Mandelate + Tetrahydrobiopterin <-> H2O + 6,7-Dihydrobiopterin + (S)-4-Hydroxymandelate
4. (S)-Mandelate <-> (R)-Mandelate
5. Riboflavin-5-phosphate + (S)-Mandelate <-> Reduced FMN + alpha-Oxo-benzeneacetic acid
   (S)-mandelate dehydrogenase (EC 1.1.99.31): Pseudomonas putida mdlB (P20932)
6. O2 + 3-O-Methylgallate <-> Methanol + 2-Pyrone-4,6-dicarboxylate
7. 2-Hydroxy-2-hydropyrone-4,6-dicarboxylate <-> 4-Carboxy-2-hydroxymuconate semialdehyde
8. NADP+ + 2-Hydroxy-2-hydropyrone-4,6-dicarboxylate <-> H+ + NADPH + 2-Pyrone-4,6-dicarboxylate
9. NAD+ + 2-Hydroxy-2-hydropyrone-4,6-dicarboxylate <-> NADH + H+ + 2-Pyrone-4,6-dicarboxylate
10. NADP+ + Dihydrophloroglucinol <-> H+ + NADPH + Phloroglucinol
11. H2O + Parathion <-> p-Nitrophenol + Diethylthiophosphoric acid
12. 6 H+ + 6 e- + Parathion <-> 2 H2O + Aminoparathion
13. H2O + Parathion <-> Hydrogen sulfide + Paraoxon
14. H2O + CO2 + Phenolic phosphate <-> Phosphate + 4-Hydroxybenzoate
15. H2O + (R)-Mandelamide <-> NH3 + (R)-Mandelate
16. 3-Hydroxyaminophenol <-> Aminohydroquinone
17. H+ + NADPH + Nitrobenzene <-> H2O + NADP+ + Nitrosobenzene
18. H2O + Benzonitrile <-> Benzamide
19. 2 H2O + Benzonitrile <-> NH3 + Benzoate
20. NAD+ + 2,5-Dichloro-2,5-cyclohexadiene-1,4-diol <-> NADH + H+ + 2,5-Dichlorohydroquinone
21. O2 + 2-Aminophenol <-> 2-Aminomuconate semialdehyde
   2-aminophenol 1,6-dioxygenase (EC 1.13.11.74): Pseudomonas sp. amnB (O33477), amnA (O33478)
   inhibitors (-): 4-Chlorocatechol
   cofactors: Fe2+
22. O2 + 3,4-Dihydroxybenzoate <-> 4-Carboxy-2-hydroxymuconate semialdehyde
23. NH3 + 3,4-Dihydroxybenzoate <-> 2 H+ + O2 + 4-Aminobenzoate
24. NADH + H+ + O2 + 1,2,4-Trichlorobenzene <-> NAD+ + 3,4,6-Trichloro-cis-1,2-dihydroxycyclohexa-3,5-diene
25. 1,2,4-Trichlorobenzene <-> 1,4-Dichlorobenzene
26. HCl + 1,2,4-Trichlorobenzene <-> 1,3,4,6-Tetrachloro-1,4-cyclohexadiene
27. ATP + Coenzyme A + Anthranilate <-> Diphosphate + AMP + Anthranilyl-CoA
28. 2 H+ + O2 + 4-Aminobenzenesulfonate <-> NH3 + 4-Sulfocatechol
29. 4-Aminobenzoate + 4-Aminobenzenesulfonate <-> 4 H+ + 4-Carboxy-4'-sulfoazobenzene
30. H2O + 4-Nitrophenyl phosphate <-> Phosphate + p-Nitrophenol
   phosphoinositide 5-phosphatase (EC 3.1.3.36): Schizosaccharomyces pombe syj1 (O43001)
   [pyruvate dehydrogenase (acetyl-transferring)]-phosphatase (EC 3.1.3.43): Rattus norvegicus Pdp1 (O88483)
   acid phosphatase (EC 3.1.3.2): Escherichia coli aphA (P0AE22); Glycine max PAP (Q09131); Homo sapiens ACP5 (P13686), ACP3 (P15309); Ipomoea batatas PAP1 (Q9SE00); Lupinus luteus; Musa acuminata; Phaseolus vulgaris P80366; Salmonella typhimurium aphA (Q540U1); Solanum lycopersicum P83379, P83380
   alkaline phosphatase (EC 3.1.3.1): Bos taurus ALPI (P19111); Escherichia coli phoA (P00634); Homo sapiens ALPL (P05186), ALPI (P09923)
   inositol-phosphate phosphatase (EC 3.1.3.25): Bos taurus IMPA1 (P20456); Homo sapiens IMPA1 (P29218)
   protein-tyrosine-phosphatase (EC 3.1.3.48): Arabidopsis thaliana CDC25 (Q8GY31); Bacillus subtilis ywqE (P96717); Bos taurus ACP1 (P11064); Homo sapiens PTPN2 (P17706), PTPN1 (P18031), DUSP1 (P28562), PTPN11 (Q06124), DUSP23 (Q9BVJ7), DUSP15 (Q9H1R2), DUSP22 (Q9NRW4); Mus musculus Eya3 (P97480), Eya1 (P97767); Rattus norvegicus; Saccharomyces cerevisiae CDC14 (Q00684); Staphylococcus aureus arsC (P0A006); Vaccinia virus OPG106 (P07239); Variola virus H1L (P0DOQ6); Yersinia enterocolitica yopH (P15273)
   sugar-phosphatase (EC 3.1.3.23): Lactococcus lactis subsp. lactis
   phospholipase D (EC 3.1.4.4): Streptomyces chromofuscus pld (Q8KRU5)
   4-nitrophenylphosphatase (EC 3.1.3.41): Oryza sativa ACR2.2 (Q10SX6), ACR2.1 (Q336V5); Rattus norvegicus
   Phosphoric monoester hydrolases (EC 3.1.3): Arabidopsis thaliana PTEN2A (Q9LT75); Bombyx mori EPP (Q7YTB0); Escherichia coli cca (P06961); Homo sapiens PTPN7 (P35236), PPM1A (P35813), PTPRR (Q15256), PTPRO (Q16827), DUSP13A (Q6B8I1), DUSP10 (Q9Y6W6); Mus musculus Mdp1 (Q9D967)
   enzyme (EC ): Methanocaldococcus jannaschii patS (Q58378)
   phosphoprotein phosphatase (EC 3.1.3.16): Escherichia coli pphC (P76395); Homo sapiens PHLPP1 (O60346), CTDNEP1 (O95476), PHLPP2 (Q6ZVD8); Rattus norvegicus; Saccharomyces cerevisiae PTC7 (P38797); Streptococcus pyogenes pppL (Q99YM9)
   N-acylneuraminate-9-phosphatase (EC 3.1.3.29): Rattus norvegicus Nanp (Q5M969)
   5'-nucleotidase (EC 3.1.3.5): Escherichia coli ushA (P07024)
   nucleotidase (EC 3.1.3.31): Rattus norvegicus
   lipid-phosphate phosphatase (EC 3.1.3.76): Homo sapiens EPHX2 (P34913); Rattus norvegicus Ephx2 (P80299)
   acylphosphatase (EC 3.6.1.7): Homo sapiens ACYP1 (P07311)
   phosphoglycolate phosphatase (EC 3.1.3.18): Thermoplasma acidophilum Ta0175 (Q9HLQ2)
   5'-deoxynucleotidase (EC 3.1.3.89): Escherichia coli yfbR (P76491); Saccharomyces cerevisiae YGK1 (P53144)
   beta-phosphoglucomutase (EC 5.4.2.6): Lactococcus lactis subsp. lactis
   (EC -): Bacteroides thetaiotaomicron
   activators (+): Co2+; CoCl2; HPr S46A; HPr S46D; Mg2+; Mn2+; Ni2+
   inhibitors (-): 1,10-Phenanthroline; 15-Hydroxykaur-9(11),16-dien-19-oic acid; 2-(Oxalylamino)-4,5,6,7-tetrahydro-thieno[2,3-C]pyridine-3-carboxylic acid; 2-(Oxalylamino)-benzoic acid; 3-(Oxalylamino)-naphthalene-2-carboxylic acid; 3alpha-Cinnamoyloxypterokaurene L3; 4-(Aminosulfonyl)-7-fluoro-2,1,3-benzoaxadiazole; 6-(Oxalylamino)-1H-indole-7-carboxylic acid; 7-(2-((1H-Imidazol-2-yl)thio)ethoxy)-2-phenyl-4H-chromen-4-one; 7-(2-(1H-1,2,4-Triazol-1-yl)ethoxy)-2-phenyl-4H-chromen-4-one; 7-(2-(2-Methyl-5-nitro-1H-imidazol-1-yl)ethoxy)-2-phenyl-4H-chromen-4-one; 7-(2-(4-Nitro-1H-imidazol-1-yl)ethoxy)-2-phenyl-4H-chromen-4-one; 7-(2-(5-Methyl-1H-tetrazol-1-yl)ethoxy)-2-phenyl-4H-chromen-4-one; 7-(3-(4-Nitro-1H-imidazol-1-yl)propoxy)-2-phenyl-4H-chromen-4-one; 7-(4-((1H-Imidazol-2-yl)thio)butoxy)-2-phenyl-4H-chromen-4-one; 7-(4-(1H-1,2,4-Triazol-1-yl)butoxy)-2-phenyl-4H-chromen-4-one; 7-(4-(2-Methyl-5-nitro-1H-imidazol-1-yl)butoxy)-2-phenyl-4H-chromen-4-one; 7-(4-(5-Methyl-1H-tetrazol-1-yl)butoxy)-2-phenyl-4H-chromen-4-one; AMP; Abietate; Arsenate; Bismuth3+; Ca2+; Concanavalin A; Continentalic acid; Cu2+; Dehydroabietic acid; Dihydroabietic acid; Dipicolinic acid; Ent-3beta-Angeloyloxykaur-16-en-19-oic acid; Ent-3beta-Tigloyloxykaur-16-en-19-oic acid; Ethylenediaminetetraacetic acid; Isopimaric acid; L-Cysteine; L-Homoarginine; L-Leucine; L-Phenylalanine; L-Tartrate; Li+; Molybdate; Ni2+; Oleanolic acid; Phosphate; Tetrachyrin; Tetranitromethan; Thiophosphate; Vanadate; Zn2+; ortho-Vanadate
   cofactors: Ca2+; Co2+; Fe3+; Mg2+; Mn2+; Ni2+; Zn2+
31. NADP+ + 3-Oxoadipate <-> H+ + NADPH + 2-Maleylacetate
32. O2 + 4-Hydroxy-3-methoxy-benzenemethanol <-> H2O2 + 4-Hydroxy-3-methoxy-benzaldehyde
   vanillyl-alcohol oxidase (EC 1.1.3.38): Penicillium simplicissimum VAOA (P56216)
33. (S)-4-Hydroxymandelate + Acceptor <-> Reduced acceptor + 4-Hydroxyphenylglyoxylate
34. gamma-Pentachlorocyclohexene <-> HCl + 1,3,4,6-Tetrachloro-1,4-cyclohexadiene
35. H+ + NADPH + O2 + Resorcinol <-> H2O + NADP+ + Benzene-1,2,4-triol
36. 2,3-Dihydroxybenzoate <-> CO2 + Catechol
37. (S)-3-Hydroxybutanoyl-CoA <-> H2O + Crotonoyl-CoA
   3-hydroxypropionyl-CoA dehydratase (EC 4.2.1.116): Metallosphaera sedula atpA (A4Y189)
   enoyl-CoA hydratase (EC 4.2.1.17): Arabidopsis thaliana; Bos taurus ECHS1 (Q58DM8); Homo sapiens ECHS1 (P30084), EHHADH (Q08426)
   inhibitors (-): Acetoacetyl-CoA
38. ATP + Coenzyme A + Benzoate <-> Diphosphate + AMP + Benzoyl-CoA
   benzoate---CoA ligase (EC 6.2.1.25): Rhodopseudomonas palustris hbaA (Q53005)
   butyrate---CoA ligase (EC 6.2.1.2): Homo sapiens ACSM2B (Q68CK6)
   4-chlorobenzoate---CoA ligase (EC 6.2.1.33): Pseudomonas sp.
   cofactors: Mg2+
39. H+ + NADPH + O2 + Benzoate <-> H2O + NADP+ + 4-Hydroxybenzoate
   benzoate 4-monooxygenase (EC 1.14.14.92): Aspergillus niger bphA (A2QTW5)
40. 1,2,3-Trihydroxybenzene + 1,2,3,5-Tetrahydroxybenzene <-> Phloroglucinol + 1,2,3,5-Tetrahydroxybenzene
41. O2 + (S)-4-Hydroxymandelate <-> CO2 + H2O2 + 4-Hydroxybenzaldehyde
42. alpha-Oxo-benzeneacetic acid <-> CO2 + Benzaldehyde
   benzoylformate decarboxylase (EC 4.1.1.7): Pseudomonas putida mdlC (P20906)
   indolepyruvate decarboxylase (EC 4.1.1.74): Enterobacter cloacae ipdC (P23234)
   pyruvate decarboxylase (EC 4.1.1.1): Zymomonas mobilis pdc (P06672)
   inhibitors (-): (R)-Mandelate; (S)-Mandelate; 2-Carboxybenzaldehyde; Phenoxyacetate; Phenylacetic acid; Phthalate; Phthalimide; trans-Cinnamate
43. H2O + 2-Pyrone-4,6-dicarboxylate <-> 4-Carboxy-2-hydroxyhexa-2,4-dienedioate
44. NADH + H+ + O2 + p-Nitrophenol <-> NAD+ + H2O + 4-Nitrocatechol
45. H2O + Diethylthiophosphoric acid <-> Hydrogen sulfide + Diethylphosphoric acid
46. H2O + Aminoparathion <-> 4-Hydroxyaniline + Diethylthiophosphoric acid
47. H2O + Paraoxon <-> p-Nitrophenol + Diethylphosphoric acid
   aryldialkylphosphatase (EC 3.1.8.1): Brevundimonas diminuta opd (P0A434); Homo sapiens PON1 (P27169)
   cofactors: Ca2+; Cd2+; Co2+; Zn2+
48. 4-Hydroxybenzoate <-> CO2 + Phenol
   4-hydroxybenzoate decarboxylase (EC 4.1.1.61): Chlamydophila pneumoniae CPn_0328 (Q9Z8L0)
49. ATP + Coenzyme A + 4-Hydroxybenzoate <-> Diphosphate + AMP + 4-Hydroxybenzoyl-CoA
   4-hydroxybenzoate---CoA ligase (EC 6.2.1.27): Thauera aromatica
50. H2O + Benzamide <-> NH3 + Benzoate
51. 2 Reduced glutathione + 2,5-Dichlorohydroquinone <-> Oxidized glutathione + HCl + Chlorohydroquinone
52. H+ + NADPH + O2 + 4-Aminobenzoate <-> H2O + NADP+ + CO2 + 4-Hydroxyaniline
53. NAD+ + 3,4,6-Trichloro-cis-1,2-dihydroxycyclohexa-3,5-diene <-> NADH + H+ + 3,4,6-Trichlorocatechol
54. 1,4-Dichlorobenzene <-> Chlorobenzene
55. H2O + 1,3,4,6-Tetrachloro-1,4-cyclohexadiene <-> HCl + 2,4,5-Trichloro-2,5-cyclohexadiene-1-ol
56. 2 H+ + Anthranilyl-CoA <-> NH3 + Benzoyl-CoA
57. H+ + 2 NADPH + O2 + Anthranilyl-CoA <-> H2O + 2 NADP+ + 2-Amino-5-oxocyclohex-1-enecarbonyl-CoA
58. O2 + 4-Sulfocatechol <-> 3-Sulfomuconate
59. NAD+ + H2O + 4-Hydroxy-3-methoxy-benzaldehyde <-> NADH + H+ + Vanillate
60. 4-Hydroxyphenylglyoxylate <-> CO2 + 4-Hydroxybenzaldehyde
61. Oxidized glutathione + Hydroquinone + HCl <-> 2 Reduced glutathione + Chlorohydroquinone
62. O2 + Benzene-1,2,4-triol <-> 2-Maleylacetate
   hydroxyquinol 1,2-dioxygenase (EC 1.13.11.37): Nocardioides simplex chqB (Q5PXQ6)
   inhibitors (-): 3,4-Dihydroxybenzaldehyde; 4-Nitrocatechol; Chlorohydroquinone
   cofactors: Fe3+
63. Benzene-1,2,4-triol <-> 2-Hydroxy-1,4-benzoquinone
64. H2O + Crotonoyl-CoA <-> 3-Hydroxybutanoyl-CoA
   3-hydroxyoctanoyl-[acyl-carrier-protein] dehydratase (EC 4.2.1.59): Homo sapiens FASN (P49327)
   enoyl-CoA hydratase (EC 4.2.1.17): Bos taurus ECHS1 (Q58DM8); Homo sapiens ECHS1 (P30084), CDYL (Q9Y232); Mycobacterium tuberculosis htdZ (P9WNP3)
   crotonobetainyl-CoA hydratase (EC 4.2.1.149): Escherichia coli caiD (P31551)
   short-chain-enoyl-CoA hydratase (EC 4.2.1.150): Clostridium acetobutylicum crt (P52046)
65. NAD+ + H2O + 4-Hydroxybenzaldehyde <-> NADH + H+ + 4-Hydroxybenzoate
   4-hydroxybenzaldehyde dehydrogenase (NADP+) (EC 1.2.1.96): Pseudomonas putida pchA (Q59702)
66. H2O + NADP+ + 4-Hydroxybenzaldehyde <-> H+ + NADPH + 4-Hydroxybenzoate
   4-hydroxybenzaldehyde dehydrogenase (NADP+) (EC 1.2.1.96): Pseudomonas putida pchA (Q59702)
67. NAD+ + H2O + Benzaldehyde <-> NADH + H+ + Benzoate
   aldehyde dehydrogenase (NAD+) (EC 1.2.1.3): Equus caballus ALDH2 (P12762); Homo sapiens ALDH2 (P05091), ALDH7A1 (P49419); Rattus norvegicus Aldh1a7 (P13601), Aldh1a1 (P51647)
   aldehyde dehydrogenase [NAD(P)+] (EC 1.2.1.5): Homo sapiens; Mus musculus Aldh1a3 (Q9JHW9); Rattus norvegicus; Saccharomyces cerevisiae
   long-chain-aldehyde dehydrogenase (EC 1.2.1.48): Homo sapiens
   aminobutyraldehyde dehydrogenase (EC 1.2.1.19): Escherichia coli patD (P77674)
   L-aminoadipate-semialdehyde dehydrogenase (EC 1.2.1.31): Ctenopharyngodon idella aldh7a1 (P84463)
   fluoroacetaldehyde dehydrogenase (EC 1.2.1.69): Streptomyces cattleya SCAT_0945 (F8JX40)
   alcohol dehydrogenase (EC 1.1.1.1): Homo sapiens
68. H2O + NADP+ + Benzaldehyde <-> H+ + NADPH + Benzoate
   aldehyde dehydrogenase (NAD+) (EC 1.2.1.3): Rattus norvegicus Aldh3a1 (P11883)
   aldehyde dehydrogenase [NAD(P)+] (EC 1.2.1.5): Homo sapiens ALDH3A1 (P30838); Saccharomyces cerevisiae
   aminobutyraldehyde dehydrogenase (EC 1.2.1.19): Escherichia coli patD (P77674)
   aldehyde dehydrogenase (NADP+) (EC 1.2.1.4): Arthrobacter nicotinovorans aldh (Q8GAK7); Escherichia coli aldB (P37685)
69. 3 H+ + O2 + 4-Nitrocatechol <-> H2O + Nitrite + Benzene-1,2,4-triol
70. H2O + 4-Hydroxyaniline <-> NH3 + 1,4-Benzoquinone
71. H+ + NADPH + O2 + Phenol <-> H2O + NADP+ + Catechol
72. O2 + 3,4,6-Trichlorocatechol <-> 2,3,5-Trichloro-cis,cis-muconate
73. NADH + H+ + O2 + Chlorobenzene <-> NAD+ + 3-Chloro-cis-1,2-dihydroxycyclohexa-3,5-diene
74. 2,4,5-Trichloro-2,5-cyclohexadiene-1-ol <-> HCl + 2,5-Dichlorophenol
75. 2 H2O + 2-Amino-5-oxocyclohex-1-enecarbonyl-CoA <-> Coenzyme A + CO2 + NH3 + 1,4-Cyclohexanedione
76. 3-Sulfomuconate <-> 4-Sulfolactone
77. NADH + H+ + 2-Hydroxy-1,4-benzoquinone <-> NAD+ + Benzene-1,2,4-triol
78. 2-Hydroxy-1,4-benzoquinone <-> H2O + 1,4-Benzoquinone
79. H2O + NADP+ + Nitrite + 1,4-Benzoquinone <-> H+ + NADPH + O2 + p-Nitrophenol
   4-nitrophenol 4-monooxygenase (EC 1.14.13.167): Pseudomonas sp. pnpA (C1I201)
   cofactors: FAD
80. H+ + NADPH + 1,4-Benzoquinone <-> NADP+ + Hydroquinone
   thioredoxin-disulfide reductase (EC 1.8.1.9): Rattus norvegicus Txnrd1 (O89049)
   3alpha-hydroxysteroid dehydrogenase (B-specific) (EC 1.1.1.50): Rattus norvegicus
   With NAD(+) or NADP(+) as acceptor (EC 1.1.1): Homo sapiens CBR4 (Q8N4T8)
   NAD(P)H dehydrogenase (quinone) (EC 1.6.5.2): Kluyveromyces marxianus QOR (Q8NJJ9)
   p-benzoquinone reductase (NADPH) (EC 1.6.5.6): Pseudomonas sp. pnpB (C1I202)
   cofactors: Riboflavin-5-phosphate
81. 2,3,5-Trichloro-cis,cis-muconate <-> HCl + 2,5-Dichloro-carboxymethylenebut-2-en-4-olide
82. NAD+ + 3-Chloro-cis-1,2-dihydroxycyclohexa-3,5-diene <-> NADH + H+ + 3-Chlorocatechol
83. O2 + Hydroquinone <-> cis,trans-4-Hydroxymuconic semialdehyde
84. H+ + NADPH + O2 + Hydroquinone <-> H2O + NADP+ + Benzene-1,2,4-triol
   NAD(P)H dehydrogenase (quinone) (EC 1.6.5.2): Kluyveromyces marxianus QOR (Q8NJJ9)
85. H2O + 2,5-Dichloro-carboxymethylenebut-2-en-4-olide <-> 2,5-Dichloro-4-oxohex-2-enedioate
86. O2 + 3-Chlorocatechol <-> 2-Chloro-cis,cis-muconate
87. NAD+ + H2O + cis,trans-4-Hydroxymuconic semialdehyde <-> NADH + H+ + 2-Maleylacetate
88. 2 NADH + 2 H+ + 2,5-Dichloro-4-oxohex-2-enedioate <-> 2 NAD+ + HCl + 2-Chloro-3-oxoadipate
89. 2-Chloro-cis,cis-muconate <-> HCl + trans-4-Carboxymethylenebut-2-en-4-olide
90. 2-Chloro-3-oxoadipate <-> Succinate + Chloroacetic acid
91. H2O + trans-4-Carboxymethylenebut-2-en-4-olide <-> 2-Maleylacetate
92. H2O + Chloroacetic acid <-> Glycolate + HCl